BCAR3: innate immunity interactions
Curated in InnateDB. Organism: Homo sapiens.

APP physically associates with BCAR3 (physical association). protein array, PMID 21832049